Drug: Nandrolone cyclohexylpropionate (JAN)
KEGG drug D01476
Also called: Sanabolicum (TN)

Properties
- Formula: C27H40O3
- Exact mass: 412.2977
- Mol weight: 412.60

Efficacy
- Anabolic, Androgen receptor agonist

Targets
- NR3C4 (AR)

Class
- Hormonal agent
- DG01590  Androgen receptor agonist
- DG01605  Anabolic steroid

Classification
- Anatomical Therapeutic Chemical (ATC) classification > A ALIMENTARY TRACT AND METABOLISM > A14 ANABOLIC AGENTS FOR SYSTEMIC USE > A14A ANABOLIC STEROIDS > A14AB Estren derivatives > A14AB01 Nandrolone
- Anatomical Therapeutic Chemical (ATC) classification > S SENSORY ORGANS > S01 OPHTHALMOLOGICALS > S01X OTHER OPHTHALMOLOGICALS > S01XA Other ophthalmologicals > S01XA11 Nandrolone
- Drug groups > Hormonal agent > DG01590  Androgen receptor agonist > DG01605  Anabolic steroid > DG00142  Nandrolone
- Target-based classification of drugs > Nuclear receptors > Estrogen like receptors > 3-Ketosteroid receptor > NR3C4 (AR)

Comment
- Estren derivative
- ATC code: A14AB01 S01XA11
- Chemical structure group: DG00142

Cross-references
- CAS: 912-57-2
- PubChem: 7848539
- LigandBox: D01476
- NIKKAJI: J7.165J
